Pathway: chorismate biosynthesis
Organism: Nocardioides sp. (strain ATCC BAA-499 / JS614)

Class: Metabolic intermediate biosynthesis

Sub-pathway: chorismate from D-erythrose 4-phosphate and phosphoenolpyruvate
Step 7 of 7: Chorismate synthase, gene aroC (Noca_2412), UniProt A1SJD2, EC 4.2.3.5
  5-O-(1-carboxyvinyl)-3-phosphoshikimate = chorismate + phosphate [RHEA:21020]
  Cofactors: FMNH2
  Evidence for the pathway: by sequence model
